all-trans-neurosporene + A = all-trans-lycopene + AH2
Rhea reaction RHEA:30623

Left side:
- all-trans-neurosporene [neurosporene]: CHEBI:16833; formula C40H58, charge 0; SMILES CC(C)=CCC/C(C)=C/C=C/C(C)=C/C=C/C(C)=C/C=C/C=C(C)/C=C/C=C(\C)CC/C=C(\C)CCC=C(C)C
- A [hydrogen acceptor]: CHEBI:13193; formula R, charge 0; SMILES *
Right side:
- all-trans-lycopene [lycopene]: CHEBI:15948; formula C40H56, charge 0; SMILES CC(C)=CCC/C(C)=C/C=C/C(C)=C/C=C/C(C)=C/C=C/C=C(C)/C=C/C=C(C)/C=C/C=C(\C)CCC=C(C)C
- AH2 [hydrogen donor]: CHEBI:17499; formula H2R, charge 0; SMILES [H]*[H]
Reaction SMILES (left to right): CC(C)=CCC/C(C)=C/C=C/C(C)=C/C=C/C(C)=C/C=C/C=C(C)/C=C/C=C(\C)CC/C=C(\C)CCC=C(C)C.*>>CC(C)=CCC/C(C)=C/C=C/C(C)=C/C=C/C(C)=C/C=C/C=C(C)/C=C/C=C(C)/C=C/C=C(\C)CCC=C(C)C.[H]*[H]
Status: approved, chemically balanced.
Cross-references: MetaCyc RXN-12412; KEGG R04800
Comment: RHEA:30623 part of RHEA:30619 RHEA:30623 part of RHEA:30975 RHEA:30623 part of RHEA:15585

Enzymes curated in Swiss-Prot (3 proteins, 3 organisms):
- Fusarium fujikuroi (Bakanae and foot rot disease fungus) (Gibberella fujikuroi): carB, Phytoene desaturase (Q8X0Z0; physiological direction left-to-right; experimental; PMID:19645721)
- Gibberella fujikuroi (strain CBS 195.34 / IMI 58289 / NRRL A-6831) (Bakanae and foot rot disease fungus) (Fusarium fujikuroi): carB, Phytoene desaturase (S0EPU6; physiological direction left-to-right; experimental; PMID:19645721)
- Neurospora crassa (strain ATCC 24698 / 74-OR23-1A / CBS 708.71 / DSM 1257 / FGSC 987): al-1, Phytoene desaturase (P21334; physiological direction left-to-right; experimental; PMID:11017770)

Literature: PMID:17662111, PMID:11017770, PMID:18812228, PMID:1400305
